Protein glycosylation in Xenopus tropicalis (Western clawed frog) (Silurana tropicalis)

Class: Protein modification

Member: GDP-Man:Man(3)GlcNAc(2)-PP-Dol alpha-1,2-mannosyltransferase, gene alg11, UniProt Q6P312, EC 2.4.1.131
  an alpha-D-Man-(1->3)-[alpha-D-Man-(1->6)]-beta-D-Man-(1->4)-beta-D-GlcNAc-(1->4)-alpha-D-GlcNAc-diphospho-di-trans,poly-cis-dolichol + 2 GDP-alpha-D-mannose => an alpha-D-Man-(1->2)-alpha-D-Man-(1->2)-alpha-D-Man-(1->3)-[alpha-D-Man-(1->6)]-beta-D-Man-(1->4)-beta-D-GlcNAc-(1->4)-alpha-D-GlcNAc-diphospho-di-trans,poly-cis-dolichol + 2 GDP + 2 H(+) [RHEA:29523]
  Location: Endoplasmic reticulum membrane; Single-pass membrane protein
  Function: GDP-Man:Man(3)GlcNAc(2)-PP-Dol alpha-1,2-mannosyltransferase that operates in the biosynthetic pathway of dolichol-linked oligosaccharides, the glycan precursors employed in protein asparagine (N)-glycosylation. The assembly of dolichol-linked oligosaccharides begins on the cytosolic side of the endoplasmic reticulum membrane and finishes in its lumen. The sequential addition of sugars to dolichol pyrophosphate produces dolichol-linked oligosaccharides containing fourteen sugars, including two GlcNAcs, nine mannoses and three glucoses. Once assembled, the oligosaccharide is transferred from the lipid to nascent proteins by oligosaccharyltransferases. Catalyzes, on the cytoplasmic face of the endoplasmic reticulum, the addition of the fourth and fifth mannose residues to the dolichol-linked oligosaccharide chain, to produce Man(5)GlcNAc(2)-PP-dolichol core oligosaccharide. Man(5)GlcNAc(2)-PP-dolichol is a substrate for ALG3, the following enzyme in the biosynthetic pathway.
  Evidence for the pathway: by similarity
Member: UDP-GalNAc:beta-1,3-N-acetylgalactosaminyltransferase 2, gene b3galnt2, UniProt Q5M900, EC 2.4.1.313
  3-O-(N-acetyl-beta-D-glucosaminyl-(1->4)-alpha-D-mannosyl)-L-threonyl-[protein] + UDP-N-acetyl-alpha-D-galactosamine = 3-O-[beta-D-GalNAc-(1->3)-beta-D-GlcNAc-(1->4)-alpha-D-Man]-L-Thr-[protein] + UDP + H(+) [RHEA:37667]
  Location: Golgi apparatus membrane; Single-pass type II membrane protein. Endoplasmic reticulum
Member: Lactosylceramide 1,3-N-acetyl-beta-D-glucosaminyltransferase, gene b3gnt5, UniProt Q6P3P5, EC 2.4.1.206
  a beta-D-Gal-(1->4)-beta-D-Glc-(1<->1)-Cer(d18:1(4E)) + UDP-N-acetyl-alpha-D-glucosamine => a beta-D-GlcNAc-(1->3)-beta-D-Gal-(1->4)-beta-D-Glc-(1<->1)-Cer(d18:1(4E)) + UDP + H(+) [RHEA:13905]
  a neolactoside nLc4Cer(d18:1(4E)) + UDP-N-acetyl-alpha-D-glucosamine => a neolactoside IV(3)-beta-GlcNAc-nLc4Cer(d18:1(4E)) + UDP + H(+) [RHEA:23004]
  Location: Golgi apparatus membrane; Single-pass type II membrane protein
Member: D-ribitol-5-phosphate cytidylyltransferase, gene crppa, UniProt Q28CZ7, EC 2.7.7.40
  D-ribitol 5-phosphate + CTP + H(+) = CDP-L-ribitol + diphosphate [RHEA:12456]
  D-ribose 5-phosphate + CTP + H(+) = CDP-D-ribose + diphosphate [RHEA:53872]
  D-ribulose 5-phosphate + CTP + H(+) = CDP-D-ribulose + diphosphate [RHEA:53612]
  Location: Cytoplasm, cytosol
  Function: Cytidylyltransferase required for protein O-linked mannosylation (By similarity). Catalyzes the formation of CDP-ribitol nucleotide sugar from D-ribitol 5-phosphate. CDP-ribitol is a substrate of FKTN during the biosynthesis of the phosphorylated O-mannosyl trisaccharide (N-acetylgalactosamine-beta-3-N-acetylglucosamine-beta-4-(phosphate-6-)mannose), a carbohydrate structure present in alpha-dystroglycan (DAG1), which is required for binding laminin G-like domain-containing extracellular proteins with high affinity (By similarity). Shows activity toward other pentose phosphate sugars and mediates formation of CDP-ribulose or CDP-ribose using CTP and ribulose-5-phosphate or ribose-5-phosphate, respectively (By similarity). Not involved in dolichol production (By similarity).
  Evidence for the pathway: by similarity
Member: Dolichyl-diphosphooligosaccharide--protein glycosyltransferase 48 kDa subunit, gene ddost, UniProt B1H3C9
  Location: Endoplasmic reticulum membrane; Single-pass type I membrane protein
  Function: Subunit of the oligosaccharyl transferase (OST) complex that catalyzes the initial transfer of a defined glycan (Glc(3)Man(9)GlcNAc(2) in eukaryotes) from the lipid carrier dolichol-pyrophosphate to an asparagine residue within an Asn-Xaa-Ser/Thr consensus motif in nascent polypeptide chains, the first step in protein N-glycosylation (By similarity). N-glycosylation occurs cotranslationally and the complex associates with the Sec61 complex at the channel-forming translocon complex that mediates protein translocation across the endoplasmic reticulum (ER). All subunits are required for a maximal enzyme activity (By similarity). Required for the assembly of both SST3A- and SS3B-containing OST complexes (By similarity).
  Evidence for the pathway: by similarity
Member: Alpha-(1,6)-fucosyltransferase, gene fut8, UniProt Q6NVP8, EC 2.4.1.68
  N(4)-{beta-D-GlcNAc-(1->2)-alpha-D-Man-(1->3)-[beta-D-GlcNAc-(1->2)-alpha-D-Man-(1->6)]-beta-D-Man-(1->4)-beta-D-GlcNAc-(1->4)-beta-D-GlcNAc}-L-asparaginyl-[protein] + GDP-beta-L-fucose = an N(4)-{beta-D-GlcNAc-(1->2)-alpha-D-Man-(1->3)-[beta-D-GlcNAc-(1->2)-alpha-D-Man-(1->6)]-beta-D-Man-(1->4)-beta-D-GlcNAc-(1->4)-[alpha-L-Fuc-(1->6)]-beta-D-GlcNAc}-L-asparaginyl-[protein] + GDP + H(+) [RHEA:12985]
  Location: Golgi apparatus, Golgi stack membrane; Single-pass type II membrane protein
Member: Polypeptide N-acetylgalactosaminyltransferase 11, gene galnt11, UniProt Q6DJR8, EC 2.4.1.41
  L-seryl-[protein] + UDP-N-acetyl-alpha-D-galactosamine = a 3-O-[N-acetyl-alpha-D-galactosaminyl]-L-seryl-[protein] + UDP + H(+) [RHEA:23956]
  L-threonyl-[protein] + UDP-N-acetyl-alpha-D-galactosamine = a 3-O-[N-acetyl-alpha-D-galactosaminyl]-L-threonyl-[protein] + UDP + H(+) [RHEA:52424]
  Cofactors: Mn(2+), Ca(2+)
  Location: Golgi apparatus membrane; Single-pass type II membrane protein
  Function: Polypeptide N-acetylgalactosaminyltransferase that catalyzes the initiation of protein O-linked glycosylation and is involved in left/right asymmetry by mediating O-glycosylation of NOTCH1. O-glycosylation of NOTCH1 promotes activation of NOTCH1, modulating the balance between motile and immotile (sensory) cilia at the left-right organiser (LRO). Polypeptide N-acetylgalactosaminyltransferases catalyze the transfer of an N-acetyl-D-galactosamine residue to a serine or threonine residue on the protein receptor.
Member: Alpha-1,3-mannosyl-glycoprotein 4-beta-N-acetylglucosaminyltransferase A, gene mgat4a, UniProt A4IID1, EC 2.4.1.145
  N(4)-{beta-D-GlcNAc-(1->2)-alpha-D-Man-(1->3)-[beta-D-GlcNAc-(1->2)-alpha-D-Man-(1->6)]-beta-D-Man-(1->4)-beta-D-GlcNAc-(1->4)-beta-D-GlcNAc}-L-asparaginyl-[protein] + UDP-N-acetyl-alpha-D-glucosamine => N(4)-{beta-D-GlcNAc-(1->2)-[beta-D-GlcNAc-(1->4)]-alpha-D-Man-(1->3)-[beta-D-GlcNAc-(1->2)-alpha-D-Man-(1->6)]-beta-D-Man-(1->4)-beta-D-GlcNAc-(1->4)-beta-D-GlcNAc}-L-asparaginyl-[protein] + UDP + H(+) [RHEA:16057]
  an N(4)-{beta-D-GlcNAc-(1->2)-alpha-D-Man-(1->3)-[alpha-D-Man-(1->6)]-beta-D-Man-(1->4)-beta-D-GlcNAc-(1->4)-beta-D-GlcNAc}-L-asparaginyl-[protein] + UDP-N-acetyl-alpha-D-glucosamine => an N(4)-{beta-D-GlcNAc-(1->2)-[beta-D-GlcNAc-(1->4)]-alpha-D-Man-(1->3)-[alpha-D-Man-(1->6)]-beta-D-Man-(1->4)-beta-D-GlcNAc-(1->4)-beta-D-GlcNAc}-L-asparaginyl-[protein] + UDP + H(+) [RHEA:69615]
  an N(4)-{beta-D-GlcNAc-(1->2)-alpha-D-Man-(1->3)-[beta-D-GlcNAc-(1->2)-[beta-D-GlcNAc-(1->6)]-alpha-D-Man-(1->6)]-beta-D-Man-(1->4)-beta-D-GlcNAc-(1->4)-beta-D-GlcNAc}-L-asparaginyl-[protein] + UDP-N-acetyl-alpha-D-glucosamine => an N(4)-{beta-D-GlcNAc-(1->2)-[beta-D-GlcNAc-(1->4)]-alpha-D-Man-(1->3)-[beta-D-GlcNAc-(1->2)-[beta-D-GlcNAc-(1->6)]-alpha-D-Man-(1->6)]-beta-D-Man-(1->4)-beta-D-GlcNAc-(1->4)-beta-D-GlcNAc}-L-asparaginyl-[protein] + UDP + H(+) [RHEA:69619]
  an N(4)-{beta-D-GlcNAc-(1->2)-alpha-D-Man-(1->3)-[beta-D-GlcNAc-(1->2)-alpha-D-Man-(1->6)]-beta-D-Man-(1->4)-beta-D-GlcNAc-(1->4)-[alpha-L-Fuc-(1->6)]-beta-D-GlcNAc}-L-asparaginyl-[protein] + UDP-N-acetyl-alpha-D-glucosamine => N(4)-{beta-D-GlcNAc-(1->2)-[beta-D-GlcNAc-(1->4)]-alpha-D-Man-(1->3)-[beta-D-GlcNAc-(1->2)-alpha-D-Man-(1->6)]-beta-D-Man-(1->4)-beta-D-GlcNAc-(1->4)-[alpha-L-Fuc-(1->6)]-beta-D-GlcNAc}-asparaginyl-[protein] + UDP + H(+) [RHEA:69623]
  an N(4)-{beta-D-GlcNAc-(1->2)-alpha-D-Man-(1->3)-[beta-D-Gal-(1->4)-beta-D-GlcNAc-(1->2)-alpha-D-Man-(1->6)]-beta-D-Man-(1->4)-beta-D-GlcNAc-(1->4)-beta-D-GlcNAc}-L-asparaginyl-[protein] + UDP-N-acetyl-alpha-D-glucosamine => an N(4)-{beta-D-GlcNAc-(1->2)-[beta-D-GlcNAc-(1->4)]-alpha-D-Man-(1->3)-[beta-D-Gal-(1->4)-beta-D-GlcNAc-(1->2)-alpha-D-Man-(1->6)]-beta-D-Man-(1->4)-beta-D-GlcNAc-(1->4)-beta-D-GlcNAc}-L-asparaginyl-[protein] + UDP + H(+) [RHEA:69627]
  N(4)-{beta-D-GlcNAc-(1->2)-alpha-D-Man-(1->3)-[alpha-D-Man-(1->3)-{alpha-D-Man-(1->6)}-alpha-D-Man-(1->6)]-beta-D-Man-(1->4)-beta-D-GlcNAc-(1->4)-beta-D-GlcNAc}-asparaginyl-[protein] + UDP-N-acetyl-alpha-D-glucosamine => N(4)-{beta-D-GlcNAc-(1->2)-[beta-D-GlcNAc-(1->4)]-alpha-D-Man-(1->3)-[alpha-D-Man-(1->3)-{alpha-D-Man-(1->6)}-alpha-D-Man-(1->6)]-beta-D-Man-(1->4)-beta-D-GlcNAc-(1->4)-beta-D-GlcNAc}-asparaginyl-[protein] + UDP + H(+) [RHEA:69631]
  N(4)-{beta-D-GlcNAc-(1->2)-alpha-D-Man-(1->3)-beta-D-Man-(1->4)-beta-D-GlcNAc-(1->4)-beta-D-GlcNAc}-asparaginyl-[protein] + UDP-N-acetyl-alpha-D-glucosamine => N(4)-{beta-D-GlcNAc-(1->2)-[beta-D-GlcNAc-(1->4)]-alpha-D-Man-(1->3)-beta-D-Man-(1->4)-beta-D-GlcNAc-(1->4)-beta-D-GlcNAc}-asparaginyl-[protein] + UDP + H(+) [RHEA:69635]
  Cofactors: a divalent metal cation
  Regulation: Inhibited by UDP.
  Location: Golgi apparatus membrane; Single-pass type II membrane protein. [Alpha-1,3-mannosyl-glycoprotein 4-beta-N-acetylglucosaminyltransferase A soluble form]: Secreted
  Function: Glycosyltransferase that catalyze the transfer of GlcNAc from UDP-GlcNAc to the GlcNAcbeta1-2Manalpha1-3 arm of the core structure of N-linked glycans through a beta1-4 linkage and participates in the production of tri- and tetra-antennary N-linked sugar chains (By similarity). Involved in glucose transport by mediating SLC2A2/GLUT2 glycosylation, thereby controlling cell-surface expression of SLC2A2 in pancreatic beta cells (By similarity).
  Evidence for the pathway: by similarity
Member: Oligosaccharyltransferase complex subunit ostc, gene ostc, UniProt Q28IL7
  Location: Membrane; Multi-pass membrane protein
  Function: Specific component of the STT3A-containing form of the oligosaccharyl transferase (OST) complex that catalyzes the initial transfer of a defined glycan (Glc(3)Man(9)GlcNAc(2) in eukaryotes) from the lipid carrier dolichol-pyrophosphate to an asparagine residue within an Asn-Xaa-Ser/Thr consensus motif in nascent polypeptide chains, the first step in protein N-glycosylation. N-glycosylation occurs cotranslationally and the complex associates with the Sec61 complex at the channel-forming translocon complex that mediates protein translocation across the endoplasmic reticulum (ER). All subunits are required for a maximal enzyme activity.
  Evidence for the pathway: by similarity
Member: GDP-fucose protein O-fucosyltransferase 3, gene pofut3, UniProt Q6A1G3, EC 2.4.1.221
  L-threonyl-[protein] + GDP-beta-L-fucose => 3-O-(alpha-L-fucosyl)-L-threonyl-[protein] + GDP + H(+) [RHEA:70491]
  L-seryl-[protein] + GDP-beta-L-fucose => 3-O-(alpha-L-fucosyl)-L-seryl-[protein] + GDP + H(+) [RHEA:63644]
  Location: Endoplasmic reticulum membrane; Single-pass type II membrane protein
  Function: Protein O-fucosyltransferase that specifically catalyzes O-fucosylation of serine or threonine residues in EMI domains of target proteins. Attaches fucose through an O-glycosidic linkage. O-fucosylation of EMI domain-containing proteins may be required for facilitating protein folding and secretion.
  Evidence for the pathway: by similarity
Member: GDP-fucose protein O-fucosyltransferase 4, gene pofut4, UniProt Q6A1G2, EC 2.4.1.221
  L-threonyl-[protein] + GDP-beta-L-fucose => 3-O-(alpha-L-fucosyl)-L-threonyl-[protein] + GDP + H(+) [RHEA:70491]
  L-seryl-[protein] + GDP-beta-L-fucose => 3-O-(alpha-L-fucosyl)-L-seryl-[protein] + GDP + H(+) [RHEA:63644]
  Location: Endoplasmic reticulum membrane; Single-pass type II membrane protein
  Evidence for the pathway: by similarity
Member: Protein O-linked-mannose beta-1,4-N-acetylglucosaminyltransferase 2, gene pomgnt2, UniProt Q5NDE6, EC 2.4.1.312
  3-O-(alpha-D-mannosyl)-L-threonyl-[protein] + UDP-N-acetyl-alpha-D-glucosamine = 3-O-(N-acetyl-beta-D-glucosaminyl-(1->4)-alpha-D-mannosyl)-L-threonyl-[protein] + UDP + H(+) [RHEA:37663]
  Location: Endoplasmic reticulum membrane; Single-pass type II membrane protein
  Evidence for the pathway: by similarity
Member: Man(5)GlcNAc(2)-PP-dolichol translocation protein RFT1, gene rft1, UniProt Q0D2E8
  Location: Endoplasmic reticulum membrane; Multi-pass membrane protein
  Function: Intramembrane glycolipid transporter that operates in the biosynthetic pathway of dolichol-linked oligosaccharides, the glycan precursors employed in protein asparagine (N)-glycosylation. The sequential addition of sugars to dolichol pyrophosphate produces dolichol-linked oligosaccharides containing fourteen sugars, including two GlcNAcs, nine mannoses and three glucoses. Once assembled, the oligosaccharide is transferred from the lipid to nascent proteins by oligosaccharyltransferases. The assembly of dolichol-linked oligosaccharides begins on the cytosolic side of the endoplasmic reticulum membrane and finishes in its lumen. RFT1 could mediate the translocation of the cytosolically oriented intermediate DolPP-GlcNAc2Man5, produced by ALG11, into the ER lumen where dolichol-linked oligosaccharides assembly continues (By similarity). However, the intramembrane lipid transporter activity could not be confirmed in vitro (By similarity).
  Evidence for the pathway: by similarity
Member: Polyprenal reductase, gene srd5a3, UniProt Q0P4J9, EC 1.3.1.94, 1.3.1.22
  a di-trans,poly-cis-polyprenal + NADPH + H(+) => a di-trans,poly-cis-dolichal + NADP(+) [RHEA:80727]
  a 3-oxo-Delta(4)-steroid + NADPH + H(+) => a 3-oxo-5alpha-steroid + NADP(+) [RHEA:54384]
  5alpha-androstan-3,17-dione + NADP(+) => androst-4-ene-3,17-dione + NADPH + H(+) [RHEA:50816]
  testosterone + NADPH + H(+) => 17beta-hydroxy-5alpha-androstan-3-one + NADP(+) [RHEA:50820]
  Location: Endoplasmic reticulum membrane; Multi-pass membrane protein
  Evidence for the pathway: by similarity
Member: Alpha-N-acetylneuraminide alpha-2,8-sialyltransferase, gene st8sia1, UniProt Q6DNG6, EC 2.4.3.8
  an N-acetyl-alpha-neuraminyl-(2->3)-beta-D-galactosyl derivative + CMP-N-acetyl-beta-neuraminate = an N-acetyl-alpha-neuraminyl-(2->8)-N-acetyl-alpha-neuraminyl-(2->3)-beta-D-galactosyl derivative + CMP + H(+) [RHEA:19313]
  a ganglioside GM3 (d18:1(4E)) + CMP-N-acetyl-beta-neuraminate => a ganglioside GD3 (d18:1(4E)) + CMP + H(+) [RHEA:41760]
  a ganglioside GD3 (d18:1(4E)) + CMP-N-acetyl-beta-neuraminate => a ganglioside GT3 (d18:1(4E)) + CMP + H(+) [RHEA:41764]
  a ganglioside GD1a (d18:1(4E)) + CMP-N-acetyl-beta-neuraminate => a ganglioside GT1a (d18:1(4E)) + CMP + H(+) [RHEA:41768]
  a ganglioside GT1b (d18:1(4E)) + CMP-N-acetyl-beta-neuraminate => a ganglioside GQ1b (d18:1(4E)) + CMP + H(+) [RHEA:41772]
  a ganglioside GM1b (d18:1(4E)) + CMP-N-acetyl-beta-neuraminate => a ganglioside GD1c (d18:1(4E)) + CMP + H(+) [RHEA:47576]
  a ganglioside GD3 + CMP-N-acetyl-beta-neuraminate => a ganglioside GT3 + CMP + H(+) [RHEA:77295]
  [alpha-N-acetylneuraminyl-(2->8)](n)-alpha-N-acetylneuraminyl-(2->8)-alpha-N-acetylneuraminyl-(2->3)-beta-D-galactosyl-(1->4)-beta-D-glucosyl-(1<->1)-ceramide + CMP-N-acetyl-beta-neuraminate => [alpha-N-acetylneuraminyl-(2->8)](n+1)-alpha-N-acetylneuraminyl-(2->8)-alpha-N-acetylneuraminyl-(2->3)-beta-D-galactosyl-(1->4)-beta-D-glucosyl-(1<->1)-ceramide + CMP + H(+) [RHEA:77371]
  Location: Golgi apparatus membrane; Single-pass type II membrane protein
  Evidence for the pathway: curator inference
Member: Dolichyl-diphosphooligosaccharide--protein glycosyltransferase subunit TMEM258, gene tmem258, UniProt Q6DDB3
  Location: Membrane; Multi-pass membrane protein. Endoplasmic reticulum. Cytoplasm
  Function: Subunit of the oligosaccharyl transferase (OST) complex that catalyzes the initial transfer of a defined glycan (Glc(3)Man(9)GlcNAc(2) in eukaryotes) from the lipid carrier dolichol-pyrophosphate to an asparagine residue within an Asn-Xaa-Ser/Thr consensus motif in nascent polypeptide chains, the first step in protein N-glycosylation. N-glycosylation occurs cotranslationally and the complex associates with the Sec61 complex at the channel-forming translocon complex that mediates protein translocation across the endoplasmic reticulum (ER). All subunits are required for a maximal enzyme activity.
  Evidence for the pathway: by similarity
